Text mining of the figure suggests these Homo sapiens genes: RAD50, ATM, MDC1, H2AX, RNF8, RNF168

Caption: MDC1 loss causes greater IR sensitivity than H2AX loss. a Diagram depicting the main events in the signal transduction pathway that leads to 53BP1 accumulation on chromatin at DNA-damage sites: (1) DSB induction and MRN/ATM recruitment/activation. (2) ATM phosphorylates H2AX and this is recognised by MDC1, which brings in more MRN and ATM. (3) MDC1-mediated accumulation of ATM results in amplification of the γH2AX signal and, consequently, further recruitment of MDC1/MRN/ATM. (4) ATM also phosphorylates the TQXF cluster of MDC1. (5) Phosphorylated TQXF motifs are bound by RNF8, which ubiquitylates another protein(s). (6) This ubuiqitylated protein(s) serves as a docking site(s) for RNF168. (7) RNF168 ubiquitylates H2A/H2AX and this, together with constitutive histone H4-K20-methylation, creates a platform that recruits 53BP1 and the Shieldin complex. b Clonogenic survival assays towards ionising radiation (IR) in specified RPE-1 genetic backgrounds. The tendency for MDC1−/−H2AX−/− double knockout cells to be slightly more IR sensitive than MDC1−/− single knockout cells might be explained by 53BP1 binding γH2AX in a MDC1-independent fashion,, and/or by replication stress caused by the lack of H2AX ; n = 6/genotype (except for MDC1 KO n = 4); error bars s.e.m. Additional supporting data, including validation, genotyping and cell cycle profiling of knockouts, are presented in Supplementary Fig.
Paper: MDC1 PST-repeat region promotes histone H2AX-independent chromatin association and DNA damage tolerance. Israel Salguero, et al. Nat Commun. 2019;10:5191. PMC6858307, F1
Pathway figure: MDC1 loss causes greater IR sensitivity than H2AX loss
